MNXR205189: reaction in the MetaNetX namespace

Reaction: CMP (MNXM1103302) + GT1a (MNXM1564004) = CMP-N-acetyl-beta-neuraminate (MNXM1103953) + N-acetylneuraminosyl-D-galactosyl-N-acetyl-D-galactosaminyl-(N-acetylneuraminosyl)-D-galactosyl-D-glucosylceramide dianion (MNXM1563985)
Not balanced or not checked.
Compounds:
- CMP (MNXM1103302; chebi:60377), C9H12N3O8P, charge -2, SMILES NC1=NC(=O)N([C@@H]2O[C@H](COP(=O)([O-])[O-])[C@@H](O)[C@H]2O)C=C1
- GT1a (MNXM1564004; vmhM:gt1a_hs), C78H127N5O47*, charge -3, SMILES [*]C(=O)N[C@@H](CO[C@@H]1O[C@H](CO)[C@@H](O[C@@H]2O[C@H](CO)[C@H](O[C@@H]3O[C@H](CO)[C@H](O)[C@H](O[C@@H]4O[C@H](CO)[C@H](O)[C@H](O[C@]5(C(=O)[O-])C[C@H](O)[C@@H](NC(C)=O)C([C@H](O)[C@@H](CO)O[C@]6(C(=O)[O-])C[C@H](O)[C@@H](NC(C)=O)C([C@H](O)[C@H](O)CO)O6)O5)[C@H]4O)[C@H]3NC(C)=O)[C@H](O[C@]3(C(=O)[O-])C[C@H](O)[C@@H](NC(C)=O)C([C@H](O)[C@H](O)CO)O3)[C@H]2O)[C@H](O)[C@H]1O)[C@H](O)/C=C/CCCCCCCCCCCCC
- CMP-N-acetyl-beta-neuraminate (MNXM1103953; chebi:57812), C20H29N4O16P, charge -2, SMILES CC(=O)N[C@H]1[C@H]([C@H](O)[C@H](O)CO)O[C@](OP(=O)([O-])OC[C@H]2O[C@@H](N3C=CC(N)=NC3=O)[C@H](O)[C@@H]2O)(C(=O)[O-])C[C@@H]1O
- N-acetylneuraminosyl-D-galactosyl-N-acetyl-D-galactosaminyl-(N-acetylneuraminosyl)-D-galactosyl-D-glucosylceramide dianion (MNXM1563985; vmhM:gd1a_hs), C67H111N4O39*, charge -2, SMILES [*]C(=O)N[C@@H](CO[C@@H]1O[C@H](CO)[C@@H](O[C@@H]2O[C@H](CO)[C@H](O[C@@H]3O[C@H](CO)[C@H](O)[C@H](O[C@@H]4O[C@H](CO)[C@H](O)[C@H](O[C@]5(C(=O)[O-])C[C@H](O)[C@@H](NC(C)=O)C([C@H](O)[C@H](O)CO)O5)[C@H]4O)[C@H]3NC(C)=O)[C@H](O[C@]3(C(=O)[O-])C[C@H](O)[C@@H](NC(C)=O)C([C@H](O)[C@H](O)CO)O3)[C@H]2O)[C@H](O)[C@H]1O)[C@H](O)/C=C/CCCCCCCCCCCCC

The same reaction in each source database:
- VMH HMR_0839: CMP-N-acetyl-beta-neuraminate(2-) + N-acetylneuraminosyl-D-galactosyl-N-acetyl-D-galactosaminyl-(N-acetylneuraminosyl)-D-galactosyl-D-glucosylceramide dianion => h + CMP + GT1a
- VMH ST8SIA53g: CMP-N-acetyl-beta-neuraminate(2-) + N-acetylneuraminosyl-D-galactosyl-N-acetyl-D-galactosaminyl-(N-acetylneuraminosyl)-D-galactosyl-D-glucosylceramide dianion => h + CMP + GT1a
